Bolivian hemorrhagic fever
KEGG disease H01542
Category: Viral infectious disease

Bolivian hemorrhagic fever is an infectious disease caused by Machupo virus (MACV), a New World arenavirus in the Arenaviridae family of -ssRNA viruses, and transmitted by rodents. MACV was first isolated in 1963 in Bolivia.

Pathogens:
Machupo mammarenavirus

Parent group:
South American hemorrhagic fever
Arenaviral hemorrhagic fever

Classification:
Human diseases in ICD-11 classification > 01 Certain infectious or parasitic diseases > Certain zoonotic viral diseases > 1D61  Arenavirus disease
Genome-based classification of infectious diseases > Viral infections > Infections caused by -ssRNA viruses

Cross-references:
ICD-11: 1D61.1
ICD-10: A96.1
MeSH: D006478

References:
Patterson M et al. Epidemiology and pathogenesis of Bolivian hemorrhagic fever. Curr Opin Virol 5:82-90 (2014) doi:10.1016/j.coviro.2014.02.007
Aguilar PV et al. Reemergence of Bolivian hemorrhagic fever, 2007-2008. Emerg Infect Dis 15:1526-8 (2009) doi:10.3201/eid1509.090017
